SOX15 (Homo sapiens): relations recorded in Comparative Toxicogenomics Database

SOX15 is affected by 2,2',4,4'-Tetrabromodiphenyl ether [PMID 23146750]; 5-aza-2'-deoxycytidine [PMID 21095227, 23300844]; Butylparaben [PMID 17121429]; N(alpha)-methyl-L-tryptophan [PMID 31054353]; Resveratrol [PMID 23557933]; Silver [PMID 28959546]; aristolochic acid A [PMID 33212167]; benzo[a]pyrene [PMID 27901495, 32717239]; bis(2-ethylhexyl) phthalate [PMID 31163220]; butan-1-ol [PMID 29432896]; carbamazepine [PMID 25979313]; chloropicrin [PMID 26352163]; ethanol [PMID 29432896]; isobutanol [PMID 29432896]; methylparaben [PMID 17121429]; paracetamol [PMID 26690555]; sulforaphane [PMID 31838189]; temozolomide [PMID 31758290]; valproic acid [PMID 28001369, 29154799].